Glycolysis pathway of filefish upon Cd exposure
Mechanisms of Gills Response to Cadmium Exposure in Greenfin Horse-Faced Filefish (Thamnaconus septentrionalis): Oxidative Stress, Immune Response, and Energy Metabolism. Xuanxuan Zhang, et al. Animals (Basel). 2024 Feb;14(4). PMC10886137, F5

Glycolysis pathway of filefish upon Cd exposure. Note: HK: hexokinase, GCK: glucokinase, PFK: phosphofructokinase, ALDO: aldolase, TPI: triose-phosphate isomerase, GAPDH: glyceraldehyde-3-phosphate dehydrogenase, PGK: phosphoglycerate kinase, ENO: enolase, PGAM: phosphoglycerate mutase, PK: pyruvate kinase, LDH: lactate dehydrogenase

Automatic matches of the figure's words to Homo sapiens gene names (unchecked): HK2, TPI1, GAPDH, ENO1, ENO2, GCK
